MNXR95496: Acetamide transport, extracellular

Reaction: acetamide (MNXM4428) [side 1] = acetamide (MNXM4428) [side 2]
Mass and charge balanced. Transport between compartments.
Compounds:
- acetamide (MNXM4428; chebi:27856), C2H5NO, charge 0, SMILES CC(N)=O

The same reaction in each source database:
- BiGG ADtr (Acetamide transport, extracellular): Acetamide [cytosol] = Acetamide [extracellular]
- BiGG EX_ad_e (EX ad LPAREN e RPAREN): Acetamide [model boundary] = Acetamide [extracellular]
- ModelSEED rxn10936 (acetamide transport, extracellular; EX_ad_e; R_ADtr; acetamide transport; acetamidetransportviadiffusion): Acetamide [outside] = Acetamide [inside]
